Starch(n+m) + H2O <=> Starch(n) + Starch(m)
KEGG reaction R06209

Equation:
Starch(n+m) + H2O <=> Starch(n) + Starch(m)

Compounds:
* H2O (C00001, H2O)

Enzymes:
* alpha-amylase (EC 3.2.1.1)

Comment:
* Same as: R02108
